Regulated entity: RNF169
Type: protein
Organism: Homo sapiens
Identifier: Q8NCN4
Protein name: E3 ubiquitin-protein ligase RNF169

Curated causal relations that act on it:
Ub:E2 (complex: E2 conjugating enzyme, Ubiquitin) up-regulates the activity of RNF169 by ubiquitination.
  Evidence (PMID 34199813; Homo sapiens): The ubiquitination process is mediated sequentially by three classes of enzymes consisting of a Ub-activating enzyme E1, a Ub-conjugating enzyme E2, and a Ub ligase E3. Ub is first activated by E1 in an adenosine 5′-triphosphate (ATP)-dependent manner t